A biosynthetic gene cluster
Organism: Streptomyces platensis (NCBI taxon 58346)
Biosynthetic class: terpene
Locus: FJ655920.1
Annotation: completeness unknown, quality questionable, entry retired (Duplicate of BGC0001140).

Genes, in cluster order
- ACO31261.1 (378 aa, - strand): unknown. predicted role: biosynthetic, additional
- ACO31262.1 (339 aa, - strand): unknown. predicted role: biosynthetic; domains phosphonates
- ACO31263.1 (300 aa, - strand): unknown
- ACO31264.1 (227 aa, - strand): unknown. predicted role: biosynthetic, additional
- ACO31265.1 (254 aa, - strand): Ptm01. predicted role: biosynthetic, additional; domain order PKS_KR
- ACO31266.1 (184 aa, - strand): PtmU1
- ACO31267.1 (434 aa, + strand): PtmA1
- ACO31268.1 (236 aa, + strand): PtmU2
- ACO31269.1 (133 aa, - strand): PtmR2
- ACO31270.1 (385 aa, - strand): PtmD
- ACO31271.1 (522 aa, - strand): PtmA2. predicted role: biosynthetic, additional; domain order AMP-binding
- ACO31272.1 (360 aa, - strand): PtmU3
- ACO31273.1 (284 aa, - strand): PtmH
- ACO31274.1 (308 aa, - strand): PtmT1
- ACO31275.1 (440 aa, - strand): PtmO2. predicted role: biosynthetic, additional; domains p450
- ACO31276.1 (533 aa, - strand): PtmT2
- ACO31277.1 (285 aa, + strand): PtmO3. predicted role: biosynthetic, additional
- ACO31278.1 (388 aa, + strand): PtmO4. predicted role: biosynthetic, additional; domains Acyl-CoA_dh_N, Acyl-CoA_dh_M, Acyl-CoA_dh_1
- ACO31279.1 (309 aa, + strand): PtmT3
- ACO31280.1 (430 aa, + strand): PtmO5. predicted role: biosynthetic, additional; domains p450
- ACO31281.1 (355 aa, + strand): PtmR3
- ACO31282.1 (280 aa, + strand): PtmO6. predicted role: biosynthetic, additional
- ACO31283.1 (348 aa, + strand): PtmT4. predicted role: biosynthetic, additional
- ACO31284.1 (448 aa, + strand): PtmM1
- ACO31285.1 (366 aa, + strand): PtmM2
- ACO31286.1 (587 aa, + strand): PtmM3. predicted role: biosynthetic, additional
- ACO31287.1 (277 aa, + strand): PtmB1
- ACO31288.1 (368 aa, + strand): PtmB2
- ACO31289.1 (396 aa, + strand): PtmB3. predicted role: other
- ACO31290.1 (291 aa, + strand): PtmC
- ACO31291.1 (474 aa, - strand): PtmP1. predicted role: biosynthetic, additional
- ACO31292.1 (414 aa, + strand): PtmP2. predicted role: biosynthetic, additional
- ACO31293.1 (301 aa, + strand): PtmO7. predicted role: biosynthetic, additional; domain order PKS_KR
- ACO31294.1 (238 aa, - strand): PtmR1. predicted role: regulatory
- ACO31295.1 (278 aa, + strand): PtmO8. predicted role: biosynthetic, additional; domain order PKS_KR
- ACO31296.1 (596 aa, + strand): PtmU4. predicted role: biosynthetic, additional
- ACO31297.1 (527 aa, + strand): PtmA3. predicted role: biosynthetic, additional; amp-binding domain accepting 3-amino-2,4-dihydroxybenzoic acid (Heterologous expression [PMID 29915173]; Steady-state kinetics [PMID 29915173]; ACVS assay [PMID 29915173]); domain order AMP-binding
- ACS13710.1 (404 aa, + strand): PtmP3. predicted role: biosynthetic, additional; domain order PKS_KS(Iterative-KS)
- ACS13711.1 (540 aa, + strand): PtmP4. predicted role: transport
- ACS13712.1 (111 aa, + strand): PtmO9
- ACS13713.1 (389 aa, - strand): unknown. predicted role: biosynthetic, additional

References: PMID 29915173

This cluster makes thioplatensimycin, thioplatencin (MIBiG BGC0001898).

Compounds
- thioplatensimycin
- thioplatencin

See also: BGC0001140